Fatty acid biosynthesis in Rhodopseudomonas palustris (strain BisA53)

Class: Lipid metabolism

Member: Acyl carrier protein, gene acpP (RPE_3305), UniProt Q07LE6
  Location: Cytoplasm
  Function: Carrier of the growing fatty acid chain in fatty acid biosynthesis.
  Evidence for the pathway: by sequence model
Member: 3-hydroxydecanoyl-[acyl-carrier-protein] dehydratase, gene fabA (RPE_0257), UniProt Q07V18, EC 4.2.1.59, 5.3.3.14
  a (3R)-hydroxyacyl-[ACP] = a (2E)-enoyl-[ACP] + H2O [RHEA:13097]
  (3R)-hydroxydecanoyl-[ACP] = (2E)-decenoyl-[ACP] + H2O [RHEA:41860]
  (2E)-decenoyl-[ACP] = (3Z)-decenoyl-[ACP] [RHEA:23568]
  Location: Cytoplasm
  Evidence for the pathway: by sequence model
